OR6C4 (olfactory receptor, family 6, subfamily C, member 4)
Signalling relations curated in SPIKE. Organism: Homo sapiens.

- Member of: Olfactory receptors-F6 (family)